Reaction: ATP + UDP-D-glucuronate <-> ADP + (2R,3R,4R,5R)-2-(6-aminopurin-9-yl)-5-(arsonoethyl)oxolane-3,4-diol (SABIO-RK)